Pathway: phosphonate biosynthesis
Organism: Treponema denticola (strain ATCC 35405 / DSM 14222 / CIP 103919 / JCM 8153 / KCTC 15104)

Class: Phosphorus metabolism

Member: Bifunctional 2-aminoethylphosphonate cytidylyltransferase/aminotransferase, gene pntC (TDE_1415), UniProt Q73MU2, EC 2.7.7.107, 2.6.1.37
  (2-aminoethyl)phosphonate + CTP => CMP-(2-aminoethyl)phosphonate + diphosphate [RHEA:63448] PMID:31420548
  (2-aminoethyl)phosphonate + pyruvate = phosphonoacetaldehyde + L-alanine [RHEA:17021] PMID:31420548
  Cofactors: Mg(2+), Zn(2+), pyridoxal 5'-phosphate
  Regulation: Cytidylyltransferase activity is inhibited in the presence of EDTA and is restored by the addition of Mg(2+) or Zn(2+).
  Function: Bifunctional transferase involved in the biosynthesis of cell-surface phosphonates (PubMed:31420548). The aminotransferase region catalyzes the transformation of phosphonoacetaldehyde (PnAA) to 2-aminoethylphosphonate (AEP) (PubMed:31420548). The cytidylyltransferase region catalyzes the activation of 2-aminoethylphosphonate (AEP) to CMP-2-aminoethylphosphonate (CMP-AEP) (PubMed:31420548). Cannot use phosphocholine (PubMed:31420548). Exhibits strong activity towards CTP, limited activity towards ATP and no activity with GTP (PubMed:31420548).
  Evidence for the pathway: curator inference (PMID:31420548)
